Caption: Diagram shows that tan IIA could rescue cognitive impairment, inhibit microglial and astrocytic activation, and decrease neuroinflammation. The mechanisms underlying the anti-neuroinflammation effects of tan IIA may involve the suppression pro-inflammatory cytokine production through the RAGE/NF-κB signaling pathway
Paper: Tanshinone IIA attenuates neuroinflammation via inhibiting RAGE/NF-κB signaling pathway in vivo and in vitro. Bo Ding, et al. J Neuroinflammation. 2020;17:302. PMC7559789, F10
Pathway figure: Diagram shows that tan IIA could rescue cognitive impairment, inhibit microglial and astrocytic activation, and decrease neuroinflammation
